Organism: Bordetella bronchiseptica RB50
Source: RegPrecise 3
Regulator type: Transcription factor
Size: 7 genes in 2 operons
Method: comparative genomics reconstruction; positions are relative to the first gene's start codon

Regulated operons:
Operon dppA-dppB-dppC-dppD-gabT2
  Site: GTGGCAC-(17)-TTGGACC-(8)-GTACCAA at -418 (score 10.3)
  dppA (BB1884): ABC-type peptide transporter, periplasmic oligopeptide-binding protein
  dppB (BB1883): ABC-type peptide transport system permease protein
  dppC (BB1882): ABC-type peptide transport system permease protein
  dppD (BB1881): ABC-type peptide transporter, ATP-binding protein
  gabT2 (BB1880): Gamma-aminobutyrate:alpha-ketoglutarate aminotransferase (EC 2.6.1.19)
Operon gabT-gabD
  Site: TTGGTTC-(16)-GTGGTTC-(9)-GGGCCAT at -136 (score 11.8)
  gabT (BB1807): Gamma-aminobutyrate:alpha-ketoglutarate aminotransferase (EC 2.6.1.19)
  gabD (BB1806): Succinate-semialdehyde dehydrogenase [NADP+] (EC 1.2.1.16)

Regulon: GabR regulon
Biological process: Gamma-aminobutyrate utilization
Effector: Gamma-aminobutyric acid
Regulator family: GntR/MocR
Regulator locus tag: BB1808, BB1885
Regulog: GabR - Alcaligenaceae
